Equation: N(6)-carboxybiotinyl-L-lysyl-[protein] + acetyl-CoA = N(6)-biotinyl-L-lysyl-[protein] + malonyl-CoA
Left side:
- N(6)-carboxybiotinyl-L-lysyl-[protein]: GENERIC:10506; reactive part carboxybiotinyl-L-lysine residue (CHEBI:83145)
- acetyl-CoA [acetyl-CoA(4−)]: CHEBI:57288; formula C23H34N7O17P3S, charge -4; SMILES CC(=O)SCCNC(=O)CCNC(=O)[C@H](O)C(C)(C)COP(=O)([O-])OP(=O)([O-])OC[C@H]1O[C@@H](n2cnc3c(N)ncnc32)[C@H](O)[C@@H]1OP(=O)([O-])[O-]
Right side:
- N(6)-biotinyl-L-lysyl-[protein]: GENERIC:10505; reactive part N(6)-biotinyl-L-lysine residue (CHEBI:83144)
- malonyl-CoA [malonyl-CoA(5−)]: CHEBI:57384; formula C24H33N7O19P3S, charge -5; SMILES CC(C)(COP(=O)([O-])OP(=O)([O-])OC[C@H]1O[C@@H](n2cnc3c(N)ncnc32)[C@H](O)[C@@H]1OP(=O)([O-])[O-])[C@@H](O)C(=O)NCCC(=O)NCCSC(=O)CC(=O)[O-]
Reaction SMILES (left to right): *N[C@@H](CCCCNC(=O)CCCC[C@@H]1SC[C@]2([H])N(C(=O)[O-])C(=O)N[C@]12[H])C(*)=O.CC(=O)SCCNC(=O)CCNC(=O)[C@H](O)C(C)(C)COP(=O)([O-])OP(=O)([O-])OC[C@H]1O[C@@H](N2C=NC3=C2N=CN=C3N)[C@H](O)[C@@H]1OP(=O)([O-])[O-]>>*N[C@@H](CCCCNC(=O)CCCC[C@@H]1SC[C@]2([H])NC(=O)N[C@]12[H])C(*)=O.CC(C)(COP(=O)([O-])OP(=O)([O-])OC[C@H]1O[C@@H](N2C=NC3=C2N=CN=C3N)[C@H](O)[C@@H]1OP(=O)([O-])[O-])[C@@H](O)C(=O)NCCC(=O)NCCSC(=O)CC(=O)[O-]
Status: approved, chemically balanced.

Enzymes curated in Swiss-Prot (980 proteins, 666 organisms):
- Escherichia coli (strain K12): accD (P0A9Q5; by sequence model); accA (P0ABD5; experimental; PMID:15066985)
- Mycobacterium tuberculosis (strain ATCC 25618 / H37Rv): accD6 (P9WQH5; physiological direction left-to-right; experimental; PMID:17114269, PMID:25092705); accD5 (P9WQH7; physiological direction left-to-right; experimental; PMID:16354663, PMID:16385038, PMID:28222482)
- Acaryochloris marina (strain MBIC 11017): accD (B0C728; by sequence model); accA (B0CF67; by sequence model)
- Acholeplasma laidlawii (strain PG-8A): accD (A9NFE8; by sequence model)
- Acidiphilium cryptum (strain JF-5): accA (A5G0K5; by sequence model)
- Acidithiobacillus ferrooxidans (strain ATCC 23270 / DSM 14882 / CIP 104768 / NCIMB 8455) (Ferrobacillus ferrooxidans (strain ATCC 23270)): accA (B7JA39; by sequence model)
- Acidithiobacillus ferrooxidans (strain ATCC 53993 / BNL-5-31) (Leptospirillum ferrooxidans (ATCC 53993)): accA (B5EQR6; by sequence model)
- Acinetobacter baumannii (strain AB0057): accA (B7I6A3; by sequence model); accD (B7I8K1; by sequence model)
- Acinetobacter baumannii (strain AB307-0294): accD (B7GWQ6; by sequence model); accA (B7GZY9; by sequence model)
- Acinetobacter baumannii (strain ACICU): accA (B2HTI7; by sequence model); accD (B2HYI9; by sequence model)
- Acinetobacter baumannii (strain ATCC 17978 / DSM 105126 / CIP 53.77 / LMG 1025 / NCDC KC755 / 5377): accA (A3M2B3; by sequence model); accD (A3M8N1; by sequence model)
- Acinetobacter baumannii (strain AYE): accD (B0V530; by sequence model); accA (B0V5P9; by sequence model)
- Acinetobacter baumannii (strain SDF): accD (B0VRF9; by sequence model); accA (B0VV78; by sequence model)
- Acinetobacter baylyi (strain ATCC 33305 / BD413 / ADP1): accD (Q6FEE5; by sequence model)
- Actinobacillus pleuropneumoniae serotype 3 (strain JL03): accD (B0BNR1; by sequence model); accA (B0BR78; by sequence model)
- Actinobacillus pleuropneumoniae serotype 5b (strain L20): accD (A3MZZ7; by sequence model); accA (A3N2D4; by sequence model)
- Actinobacillus pleuropneumoniae serotype 7 (strain AP76): accD (B3H159; by sequence model); accA (B3H2H3; by sequence model)
- Actinobacillus succinogenes (strain ATCC 55618 / DSM 22257 / CCUG 43843 / 130Z): accA (A6VNE6; by sequence model); accD (A6VP44; by sequence model)
- Adiantum capillus-veneris (Maidenhair fern): accD (Q85FL3; by sequence model)
- Aeromonas hydrophila subsp. hydrophila (strain ATCC 7966 / DSM 30187 / BCRC 13018 / CCUG 14551 / JCM 1027 / KCTC 2358 / NCIMB 9240 / NCTC 8049): accD (A0KLN6; by sequence model)
- Aeromonas salmonicida (strain A449): accD (A4SNT7; by sequence model)
- Aethionema cordifolium (Lebanon stonecress): accD (A4QJC4; by sequence model)
- Aethionema grandiflorum (Persian stone-cress): accD (A4QJK8; by sequence model)
- Afipia carboxidovorans (strain ATCC 49405 / DSM 1227 / KCTC 32145 / OM5) (Oligotropha carboxidovorans): accA (B6JAC0; by sequence model); accD (B6JCP4; by sequence model)
- Agathobacter rectalis (strain ATCC 33656 / DSM 3377 / JCM 17463 / KCTC 5835 / VPI 0990) (Eubacterium rectale): accD (C4Z8P1)
- Agrobacterium fabrum (strain C58 / ATCC 33970) (Agrobacterium tumefaciens (strain C58)): accD (A9CKT0; by sequence model); accA (Q8U9U5; by sequence model)
- Alcanivorax borkumensis (strain ATCC 700651 / DSM 11573 / NCIMB 13689 / SK2): accD (Q0VPJ1; by sequence model); accA (Q0VQE1; by sequence model)
- Aliarcobacter butzleri (strain RM4018) (Arcobacter butzleri): accA (A8EWE9; by sequence model)
- Aliivibrio fischeri (strain ATCC 700601 / ES114) (Vibrio fischeri): accA (Q5E3F5; by sequence model); accD (Q5E456; by sequence model)
- Aliivibrio fischeri (strain MJ11) (Vibrio fischeri): accA (B5F9W0; by sequence model); accD (B5FFN5; by sequence model)
- Aliivibrio salmonicida (strain LFI1238) (Vibrio salmonicida (strain LFI1238)): accA (B6EJW4; by sequence model)
- Alkalilimnicola ehrlichii (strain ATCC BAA-1101 / DSM 17681 / MLHE-1): accA (Q0A7K0; by sequence model); accD (Q0A9A0; by sequence model)
- Alkaliphilus oremlandii (strain OhILAs) (Clostridium oremlandii (strain OhILAs)): accD (A8MLP1; by sequence model); accA (A8MLP2; by sequence model)
- Alteromonas mediterranea (strain DSM 17117 / CIP 110805 / LMG 28347 / Deep ecotype): accD (B4RUR0; by sequence model)
- Amborella trichopoda: accD (Q70XZ4; by sequence model)
- Amoebophilus asiaticus (strain 5a2): accD (B3EU20; by sequence model)
- Angiopteris lygodiifolia (Turnip fern): accD (P28252; by sequence model)
- Anoxybacillus flavithermus (strain DSM 21510 / WK1): accD (B7GGS9; by sequence model); accA (B7GGT0; by sequence model)
- Anthoceros angustus (Hornwort) (Anthoceros formosae): accD (Q31796; by sequence model)
- Antithamnion sp. (Red alga): accA (P46316; by sequence model)
- Aquifex aeolicus (strain VF5): accA (O67260; by sequence model)
- Arabidopsis thaliana (Mouse-ear cress): accD (P56765; by sequence model); CAC3 (Q9LD43)
- Arabis hirsuta (Hairy rock-cress) (Turritis hirsuta): accD (A4QK27; by sequence model)
- Aromatoleum aromaticum (strain DSM 19018 / LMG 30748 / EbN1) (Azoarcus sp. (strain EbN1)): accA (Q5P2J0; by sequence model)
- Atropa belladonna (Belladonna) (Deadly nightshade): accD (Q8S8W7; by sequence model)
- Azoarcus olearius: accA (A1K3X7; by sequence model)
- Azorhizobium caulinodans (strain ATCC 43989 / DSM 5975 / JCM 20966 / LMG 6465 / NBRC 14845 / NCIMB 13405 / ORS 571): accD (A8HQ90; by sequence model); accA (A8IHS4; by sequence model)
- Azotobacter vinelandii (strain DJ / ATCC BAA-1303): accA (C1DST0; by sequence model)
- Bacillus anthracis: accD (Q81KY8; by sequence model); accA (Q81KY9; by sequence model)
- Bacillus anthracis (strain A0248): accA (C3PAI9; by sequence model); accD (C3PAJ0; by sequence model)
- Bacillus anthracis (strain CDC 684 / NRRL 3495): accA (C3L8X9; by sequence model); accD (C3L8Y0; by sequence model)
- Bacillus cereus (strain 03BB102): accA (C1EUU4; by sequence model); accD (C1EUU5; by sequence model)
- Bacillus cereus (strain AH187): accA (B7HRP0; by sequence model); accD (B7HRP1; by sequence model)
- Bacillus cereus (strain AH820): accA (B7JRX3; by sequence model); accD (B7JRX4; by sequence model)
- Bacillus cereus (strain ATCC 10987 / NRS 248): accD (Q72ZD6; by sequence model)
- Bacillus cereus (strain ATCC 14579 / DSM 31 / CCUG 7414 / JCM 2152 / NBRC 15305 / NCIMB 9373 / NCTC 2599 / NRRL B-3711): accD (Q817F1; by sequence model); accA (Q817F2; by sequence model)
- Bacillus cereus (strain B4264): accA (B7HFB4; by sequence model); accD (B7HFB5; by sequence model)
- Bacillus cereus (strain G9842): accA (B7IJZ9; by sequence model); accD (B7IK00; by sequence model)
- Bacillus cereus (strain Q1): accA (B9J0A0; by sequence model); accD (B9J0A1; by sequence model)
- Bacillus cereus (strain ZK / E33L): accD (Q633J6; by sequence model); accA (Q633J7; by sequence model)
- Bacillus cytotoxicus (strain DSM 22905 / CIP 110041 / 391-98 / NVH 391-98): accA (A7GTP5; by sequence model); accD (A7GTP6; by sequence model)
- Bacillus licheniformis (strain ATCC 14580 / DSM 13 / JCM 2505 / CCUG 7422 / NBRC 12200 / NCIMB 9375 / NCTC 10341 / NRRL NRS-1264 / Gibson 46): accD (Q65G80; by sequence model); accA (Q65G81; by sequence model)
- Bacillus mycoides (strain KBAB4) (Bacillus weihenstephanensis): accD (A9VJR3; by sequence model)
- Bacillus pumilus (strain SAFR-032): accD (A8FG57; by sequence model)
- Bacillus subtilis (strain 168): accD (C0SP93; by sequence model); accA (O34847; by sequence model)
- Bacillus thuringiensis (strain Al Hakam): accA (A0RJJ7; by sequence model); accD (A0RJJ8; by sequence model)
- Bacillus thuringiensis subsp. konkukian (strain 97-27): accD (Q6HCT1; by sequence model); accA (Q6HCT2; by sequence model)
- Bacillus velezensis (strain DSM 23117 / BGSC 10A6 / LMG 26770 / FZB42) (Bacillus amyloliquefaciens subsp. plantarum): accA (A7Z7K7; by sequence model); accD (A7Z7K8; by sequence model)
- Barbarea verna (Land cress) (Erysimum vernum): accD (A4QKB4; by sequence model)
- Bartonella bacilliformis (strain ATCC 35685 / KC583 / Herrer 020/F12,63): accA (A1UQX6; by sequence model); accD (A1UUE5; by sequence model)
- Bartonella grahamii (strain as4aup): accD (C6AB58; by sequence model)
- Bartonella henselae (strain ATCC 49882 / DSM 28221 / CCUG 30454 / Houston 1) (Rochalimaea henselae): accD (Q6G581; by sequence model)
- Bartonella quintana (strain Toulouse) (Rochalimaea quintana): accD (Q6G1D3; by sequence model)
- Bartonella tribocorum (strain DSM 28219 / CCUG 45778 / CIP 105476 / IBS 506): accD (A9IL94; by sequence model); accA (A9IZR9; by sequence model)
- Baumannia cicadellinicola subsp. Homalodisca coagulata: accA (Q1LSU5; by sequence model); accD (Q1LTA5; by sequence model)
- Beijerinckia indica subsp. indica (strain ATCC 9039 / DSM 1715 / NCIMB 8712): accD (B2IF45; by sequence model); accA (B2IKU6; by sequence model)
- Blochmanniella floridana: accA (Q7VRD0; by sequence model); accD (Q7VRV0; by sequence model)
- Blochmanniella pennsylvanica (strain BPEN): accD (Q492H4; by sequence model); accA (Q493B6; by sequence model)
- Bordetella avium (strain 197N): accA (Q2KX40; by sequence model)
- Bordetella bronchiseptica (strain ATCC BAA-588 / NCTC 13252 / RB50) (Alcaligenes bronchisepticus): accA (Q7WLK8; by sequence model)
- Bordetella parapertussis (strain 12822 / ATCC BAA-587 / NCTC 13253): accA (Q7W860; by sequence model)
- Bordetella pertussis (strain Tohama I / ATCC BAA-589 / NCTC 13251): accA (Q7VX94; by sequence model)
- Bradyrhizobium diazoefficiens (strain JCM 10833 / BCRC 13528 / IAM 13628 / NBRC 14792 / USDA 110): accD (Q89WE3; by sequence model)
- Bradyrhizobium sp. (strain BTAi1 / ATCC BAA-1182): accD (A5E8A2; by sequence model); accA (A5ETC9; by sequence model)
- Bradyrhizobium sp. (strain ORS 278): accD (A4YJI4; by sequence model); accA (A4YKW6; by sequence model)
- Brassica napus (Rape): accD (P48937; by sequence model)
- Brevibacillus brevis (strain 47 / JCM 6285 / NBRC 100599): accD (C0Z7W5; by sequence model)
- Brucella abortus (strain 2308): accD (Q2YQW8; by sequence model)
- Brucella abortus (strain S19): accA (B2S8T2; by sequence model); accD (B2S9A2; by sequence model)
- Brucella abortus biovar 1 (strain 9-941): accD (Q57AF3; by sequence model); accA (Q57AM5; by sequence model)
- Brucella anthropi (strain ATCC 49188 / DSM 6882 / CCUG 24695 / JCM 21032 / LMG 3331 / NBRC 15819 / NCTC 12168 / Alc 37) (Ochrobactrum anthropi): accD (A6WX31; by sequence model); accA (A6WXC3; by sequence model)
- Brucella canis (strain ATCC 23365 / NCTC 10854 / RM-666): accA (A9M9B7; by sequence model); accD (A9M9T9; by sequence model)
- Brucella melitensis biotype 1 (strain ATCC 23456 / CCUG 17765 / NCTC 10094 / 16M): accD (Q8YE58; by sequence model); accA (Q8YJP3; by sequence model)
- Brucella melitensis biotype 2 (strain ATCC 23457): accA (C0RFS3; by sequence model); accD (C0RFZ1; by sequence model)
- Brucella ovis (strain ATCC 25840 / 63/290 / NCTC 10512): accA (A5VSZ7; by sequence model); accD (A5VT60; by sequence model)
- Brucella suis (strain ATCC 23445 / NCTC 10510): accA (B0CJD4; by sequence model); accD (B0CJK5; by sequence model)
- Brucella suis biovar 1 (strain 1330): accD (Q8FXY7; by sequence model); accA (Q8FY57; by sequence model)
- Burkholderia ambifaria (strain ATCC BAA-244 / DSM 16087 / CCUG 44356 / LMG 19182 / AMMD) (Burkholderia cepacia (strain AMMD)): accA (Q0BDV6; by sequence model)
- Burkholderia ambifaria (strain MC40-6): accA (B1YSM6; by sequence model)
- Burkholderia cenocepacia (strain ATCC BAA-245 / DSM 16553 / LMG 16656 / NCTC 13227 / J2315 / CF5610) (Burkholderia cepacia (strain J2315)): accA (B4ED71; by sequence model); accD (B4EFK3; by sequence model)
- Burkholderia cenocepacia (strain HI2424): accA (A0K8K0; by sequence model)
- Burkholderia lata (strain ATCC 17760 / DSM 23089 / LMG 22485 / NCIMB 9086 / R18194 / 383): accA (Q39EZ0; by sequence model)
- Burkholderia mallei (strain ATCC 23344): accA (Q62J39; by sequence model)
- Burkholderia mallei (strain NCTC 10229): accA (A2SAY0; by sequence model)
- Burkholderia mallei (strain NCTC 10247): accA (A3ML41; by sequence model)
- Burkholderia mallei (strain SAVP1): accA (A1V5G6; by sequence model)
- Burkholderia multivorans (strain ATCC 17616 / 249): accA (A9AHN8; by sequence model); accD (A9AMA4; by sequence model)
- Burkholderia orbicola (strain AU 1054): accA (Q1BHN9; by sequence model); accD (Q1BM67; by sequence model)
- Burkholderia orbicola (strain MC0-3): accA (B1JUK6; by sequence model)
- Burkholderia pseudomallei (strain 1106a): accA (A3NWX6; by sequence model)
- Burkholderia pseudomallei (strain 1710b): accA (Q3JQT8; by sequence model)
- Burkholderia pseudomallei (strain 668): accA (A3NB48; by sequence model)
- Burkholderia pseudomallei (strain K96243): accA (Q63ST0; by sequence model)
- Burkholderia thailandensis (strain ATCC 700388 / DSM 13276 / CCUG 48851 / CIP 106301 / E264): accA-1 (Q2SX76; by sequence model); accA-2 (Q2T4M6; by sequence model)
- Burkholderia vietnamiensis (strain G4 / LMG 22486) (Burkholderia cepacia (strain R1808)): accA (A4JFC8; by sequence model)
- Buxus microphylla (Littleleaf boxwood) (Japanese boxwood): accD (A6MM45; by sequence model)
- Calycanthus floridus var. glaucus (Eastern sweetshrub) (Calycanthus fertilis var. ferax): accD (Q7YIX5; by sequence model)
- Campylobacter concisus (strain 13826): accA (A7ZF35; by sequence model)
- Campylobacter curvus (strain 525.92): accA (A7GWR2; by sequence model)
- Campylobacter fetus subsp. fetus (strain 82-40): accA (A0RQM4; by sequence model)
- Campylobacter hominis (strain ATCC BAA-381 / DSM 21671 / CCUG 45161 / LMG 19568 / NCTC 13146 / CH001A): accA (A7HZZ3; by sequence model)
- Campylobacter jejuni (strain RM1221): accA (Q5HW21; by sequence model)
- Campylobacter jejuni subsp. doylei (strain ATCC BAA-1458 / RM4099 / 269.97): accA (A7H4T6; by sequence model)
- Campylobacter jejuni subsp. jejuni serotype O:2 (strain ATCC 700819 / NCTC 11168): accA (Q9PI62; by sequence model)
- Campylobacter jejuni subsp. jejuni serotype O:23/36 (strain 81-176): accA (A1VYG1; by sequence model)
- Campylobacter jejuni subsp. jejuni serotype O:6 (strain 81116 / NCTC 11828): accA (A8FKN0; by sequence model)
- Campylobacter lari (strain RM2100 / D67 / ATCC BAA-1060): accA (B9KF15; by sequence model)
- Capsella bursa-pastoris (Shepherd's purse) (Thlaspi bursa-pastoris): accD (A4QKK1; by sequence model)
- Carboxydothermus hydrogenoformans (strain ATCC BAA-161 / DSM 6008 / Z-2901): accA (Q3ACZ7; by sequence model); accD (Q3ACZ8; by sequence model)
- Carica papaya (Papaya): accD (B1A944; by sequence model)
- Caulobacter sp. (strain K31): accD (B0T695; by sequence model); accA (B0T8G4; by sequence model)
- Caulobacter vibrioides (strain ATCC 19089 / CIP 103742 / CB 15) (Caulobacter crescentus): accD (Q9A2L5; by sequence model); accA (Q9A448; by sequence model)
- Caulobacter vibrioides (strain NA1000 / CB15N) (Caulobacter crescentus): accA (B8H2N7; by sequence model); accD (B8H660; by sequence model)
- Cellvibrio japonicus (strain Ueda107) (Pseudomonas fluorescens subsp. cellulosa): accA (B3PBR5; by sequence model); accD (B3PFP1; by sequence model)
- Ceratophyllum demersum (Rigid hornwort) (Coontail): accD (A8SEB2; by sequence model)
- Cereibacter sphaeroides (strain ATCC 17023 / DSM 158 / JCM 6121 / CCUG 31486 / LMG 2827 / NBRC 12203 / NCIMB 8253 / ATH 2.4.1.) (Rhodobacter sphaeroides): accA (Q3J5L4; by sequence model)
- Cereibacter sphaeroides (strain ATCC 17025 / ATH 2.4.3) (Rhodobacter sphaeroides): accA (A4WVF3; by sequence model)
- Cereibacter sphaeroides (strain ATCC 17029 / ATH 2.4.9) (Rhodobacter sphaeroides): accA (A3PGR9; by sequence model)
- Chelativorans sp. (strain BNC1): accA (Q11DU2; by sequence model); accD (Q11KL2; by sequence model)
- Chlamydia abortus (strain DSM 27085 / S26/3) (Chlamydophila abortus): accA (Q5L6A8; by sequence model)
- Chlamydia caviae (strain ATCC VR-813 / DSM 19441 / 03DC25 / GPIC) (Chlamydophila caviae): accA (Q823M8; by sequence model)
- Chlamydia felis (strain Fe/C-56) (Chlamydophila felis): accA (Q253Y8; by sequence model)
- Chlamydia muridarum (strain MoPn / Nigg): accA (Q9PKC9; by sequence model)
- Chlamydia pneumoniae (Chlamydophila pneumoniae): accA (Q9Z8C9; by sequence model)
- Chlamydia trachomatis serovar A (strain ATCC VR-571B / DSM 19440 / HAR-13): accA (Q3KM97; by sequence model)
- Chlamydia trachomatis serovar D (strain ATCC VR-885 / DSM 19411 / UW-3/Cx): accA (O84267; by sequence model)
- Chlamydia trachomatis serovar L2 (strain ATCC VR-902B / DSM 19102 / 434/Bu): accA (B0B7I1; by sequence model)
- Chlamydia trachomatis serovar L2b (strain UCH-1/proctitis): accA (B0BBP6; by sequence model)
- Chloranthus spicatus (Chulantree) (Nigrina spicata): accD (A6MMD1; by sequence model)
- Chlorella vulgaris (Green alga): accD (P56293; by sequence model)
- Chlorobaculum parvum (strain DSM 263 / NCIMB 8327) (Chlorobium vibrioforme subsp. thiosulfatophilum): accD (B3QL38; by sequence model); accA (B3QQR6; by sequence model)
- Chlorobaculum tepidum (strain ATCC 49652 / DSM 12025 / NBRC 103806 / TLS) (Chlorobium tepidum): accD (Q8KC71; by sequence model); accA (Q8KG09; by sequence model)
- Chlorobium chlorochromatii (strain CaD3): accA (Q3ATN9; by sequence model); accD (Q3ATW0; by sequence model)
- Chlorobium limicola (strain DSM 245 / NBRC 103803 / 6330): accA (B3EER8; by sequence model); accD (B3EFW3; by sequence model)
- Chlorobium luteolum (strain DSM 273 / BCRC 81028 / 2530) (Pelodictyon luteolum): accA (Q3B1I3; by sequence model); accD (Q3B5Y0; by sequence model)
- Chlorobium phaeobacteroides (strain BS1): accA (B3EL67; by sequence model)
- Chlorobium phaeobacteroides (strain DSM 266 / SMG 266 / 2430): accA (A1BD29; by sequence model); accD (A1BI17; by sequence model)
- Chlorobium phaeovibrioides (strain DSM 265 / 1930) (Prosthecochloris vibrioformis (strain DSM 265)): accD (A4SD85; by sequence model); accA (A4SGK0; by sequence model)
- Chloroflexus aggregans (strain MD-66 / DSM 9485): accD (B8G381; by sequence model)
- Chloroflexus aurantiacus (strain ATCC 29364 / DSM 637 / Y-400-fl): accD (B9LE80; by sequence model)
- Chloroflexus aurantiacus (strain ATCC 29366 / DSM 635 / J-10-fl): accD (A9WBQ9; by sequence model)
- Christiangramia forsetii (strain DSM 17595 / CGMCC 1.15422 / KT0803) (Gramella forsetii): accD (A0LYC3; by sequence model); accA (A0LYY6; by sequence model)
- Chromobacterium violaceum (strain ATCC 12472 / DSM 30191 / JCM 1249 / CCUG 213 / NBRC 12614 / NCIMB 9131 / NCTC 9757 / MK): accA (Q7NT71; by sequence model)
- Chromohalobacter israelensis (strain ATCC BAA-138 / DSM 3043 / CIP 106854 / NCIMB 13768 / 1H11) (Chromohalobacter salexigens): accD (Q1QY40; by sequence model); accA (Q1R017; by sequence model)
- Cicer arietinum (Chickpea) (Garbanzo): accD (B5LMN4; by sequence model)
- Citrifermentans bemidjiense (strain ATCC BAA-1014 / DSM 16622 / JCM 12645 / Bem) (Geobacter bemidjiensis): accD (B5EAK5; by sequence model)
- Citrobacter koseri (strain ATCC BAA-895 / CDC 4225-83 / SGSC4696): accD (A8ADR3; by sequence model); accA (A8ALA3; by sequence model)
- Citrus sinensis (Sweet orange) (Citrus aurantium var. sinensis): accD (Q09MG9; by sequence model)
- Clostridioides difficile (strain 630) (Peptoclostridium difficile): accD (Q187P6; by sequence model)
- Clostridium acetobutylicum (strain ATCC 824 / DSM 792 / JCM 1419 / IAM 19013 / LMG 5710 / NBRC 13948 / NRRL B-527 / VKM B-1787 / 2291 / W): accD (Q97DB1; by sequence model); accA (Q97DB2; by sequence model)
- Clostridium beijerinckii (strain ATCC 51743 / NCIMB 8052) (Clostridium acetobutylicum): accD (A6LSD0; by sequence model); accA (A6LSD1; by sequence model)
- Clostridium botulinum (strain 657 / Type Ba4): accD (C3KWE8; by sequence model)
- Clostridium botulinum (strain ATCC 19397 / Type A): accD (A7FPN5; by sequence model)
- Clostridium botulinum (strain Alaska E43 / Type E3): accD (B2V3S6; by sequence model); accA (B2V3S7; by sequence model)
- Clostridium botulinum (strain Eklund 17B / Type B): accD (B2THL1; by sequence model); accA (B2THL2; by sequence model)
- Clostridium botulinum (strain Hall / ATCC 3502 / NCTC 13319 / Type A): accD (A5I7W9; by sequence model)
- Clostridium botulinum (strain Kyoto / Type A2): accD (C1FNJ8; by sequence model)
- Clostridium botulinum (strain Langeland / NCTC 10281 / Type F): accD (A7GJJ0; by sequence model)
- Clostridium botulinum (strain Loch Maree / Type A3): accD (B1KU65; by sequence model)
- Clostridium botulinum (strain Okra / Type B1): accD (B1IH48; by sequence model)
- Clostridium kluyveri (strain ATCC 8527 / DSM 555 / NBRC 12016 / NCIMB 10680 / K1): accD (A5N4F0; by sequence model)
- Clostridium kluyveri (strain NBRC 12016): accD (B9DY13; by sequence model)
- Clostridium novyi (strain NT): accD (A0PXC5; by sequence model)
- Clostridium perfringens (strain 13 / Type A): accA (Q8XLG5; by sequence model); accD (Q8XLG6; by sequence model)
- Clostridium perfringens (strain ATCC 13124 / DSM 756 / JCM 1290 / NCIMB 6125 / NCTC 8237 / Type A): accA (Q0TRG2; by sequence model); accD (Q0TRG3; by sequence model)
- Clostridium perfringens (strain SM101 / Type A): accA (Q0STU1; by sequence model); accD (Q0STU2; by sequence model)
- Clostridium tetani (strain Massachusetts / E88): accD (Q899N5)
- Coffea arabica (Arabian coffee): accD (A0A344; by sequence model)
- Colwellia psychrerythraea (strain 34H / ATCC BAA-681) (Vibrio psychroerythus): accD (Q47XK5; by sequence model); accA (Q485F2; by sequence model)
- Coxiella burnetii (strain CbuG_Q212) (Coxiella burnetii (strain Q212)): accA (B6IYZ2; by sequence model)
- Coxiella burnetii (strain CbuK_Q154) (Coxiella burnetii (strain Q154)): accA (B6J4K5; by sequence model)
- Coxiella burnetii (strain Dugway 5J108-111): accA (A9KF93; by sequence model); accD (A9KFZ6; by sequence model)
- Coxiella burnetii (strain RSA 331 / Henzerling II): accA (A9N949; by sequence model); accD (A9ND23; by sequence model)
- Coxiella burnetii (strain RSA 493 / Nine Mile phase I): accA (Q83BJ8; by sequence model); accD (Q83D51; by sequence model)
- Crocosphaera subtropica (strain ATCC 51142 / BH68) (Cyanothece sp. (strain ATCC 51142)): accD (B1WNK3; by sequence model); accA (B1WPW6; by sequence model)
- Cronobacter sakazakii (strain ATCC BAA-894) (Enterobacter sakazakii): accA (A7MEM7; by sequence model); accD (A7MH52; by sequence model)
- Crucihimalaya wallichii (Rock-cress) (Arabidopsis campestris): accD (A4QKU0; by sequence model)
- Cryptomeria japonica (Japanese cedar) (Cupressus japonica): accD (B1VKF0; by sequence model)
- Cucumis sativus (Cucumber): accD (Q2QD80; by sequence model)
- Cupriavidus metallidurans (strain ATCC 43123 / DSM 2839 / NBRC 102507 / CH34) (Ralstonia metallidurans): accA (Q1LPF3; by sequence model)
- Cupriavidus necator (strain ATCC 17699 / DSM 428 / KCTC 22496 / NCIMB 10442 / H16 / Stanier 337) (Ralstonia eutropha): accA (Q0KCA7; by sequence model)
- Cupriavidus pinatubonensis (strain JMP 134 / LMG 1197) (Cupriavidus necator (strain JMP 134)): accA (Q473D1; by sequence model)
- Cupriavidus taiwanensis (strain DSM 17343 / BCRC 17206 / CCUG 44338 / CIP 107171 / LMG 19424 / R1) (Ralstonia taiwanensis (strain LMG 19424)): accD (B3R112; by sequence model); accA (B3R4D3; by sequence model)
- Cuscuta gronovii (Common dodder) (Epithymum gronovii): accD (A7M907; by sequence model)
- Cuscuta reflexa (Southern Asian dodder): accD (P31562; by sequence model)
- Cyanidioschyzon merolae (strain NIES-3377 / 10D) (Unicellular red alga): accA (Q85G50; by sequence model)
- Cyanidium caldarium (Red alga): accA (O19903; by sequence model); accD (Q9TLW3; by sequence model)
- Cyanothece sp. (strain PCC 7425 / ATCC 29141): accA (B8HSZ5; by sequence model)
- Daucus carota (Wild carrot): accD (Q0G9V3; by sequence model)
- Dechloromonas aromatica (strain RCB): accD (Q47HQ3; by sequence model); accA (Q47HT1; by sequence model)
- Deinococcus radiodurans (strain ATCC 13939 / DSM 20539 / JCM 16871 / CCUG 27074 / LMG 4051 / NBRC 15346 / NCIMB 9279 / VKM B-1422 / R1): accA (Q9RV16; by sequence model)
- Desulfitobacterium hafniense (strain DSM 10664 / DCB-2): accD (B8FTK7; by sequence model); accA (B8FTK8; by sequence model)
- Desulfitobacterium hafniense (strain Y51): accA (Q24XY7; by sequence model); accD (Q24XY8; by sequence model)
- Desulforamulus reducens (strain ATCC BAA-1160 / DSM 100696 / MI-1) (Desulfotomaculum reducens): accD (A4J6X2; by sequence model)
- Desulforudis audaxviator (strain MP104C): accD (B1I3G7; by sequence model)
- Dichelobacter nodosus (strain VCS1703A): accA (A5EXQ5; by sequence model)
- Dinoroseobacter shibae (strain DSM 16493 / NCIMB 14021 / DFL 12): accD (A8LKN7; by sequence model)
- Dioscorea elephantipes (Elephant's foot yam) (Testudinaria elephantipes): accD (A6MML6; by sequence model)
- Draba nemorosa (Woodland whitlowgrass): accD (A4QL28; by sequence model)
- Drimys granadensis: accD (Q06GY8; by sequence model)
- Ectopseudomonas mendocina (strain ymp) (Pseudomonas mendocina): accD (A4XVV4; by sequence model)
- Edwardsiella ictaluri (strain 93-146): accA (C5B7S4; by sequence model)
- Endomicrobium trichonymphae: accA (B1GZT6; by sequence model); accD (B1H0E3; by sequence model)
- Enterobacter sp. (strain 638): accA (A4W6T0; by sequence model); accD (A4WCV0; by sequence model)
- Enterococcus faecalis (strain ATCC 700802 / V583): accD (Q830B4; by sequence model); accA (Q830B5; by sequence model)
- Epifagus virginiana (Beechdrops) (Orobanche virginiana): accD (P30064; by sequence model)
- Erwinia tasmaniensis (strain DSM 17950 / CFBP 7177 / CIP 109463 / NCPPB 4357 / Et1/99): accA (B2VHY2; by sequence model); accD (B2VJ00; by sequence model)
- Erythrobacter litoralis (strain HTCC2594): accD (Q2N9M9; by sequence model); accA (Q2NB51; by sequence model)
- Escherichia coli (strain 55989 / EAEC): accA (B7LGP7; by sequence model)
- Escherichia coli (strain ATCC 8739 / DSM 1576 / NBRC 3972 / NCIMB 8545 / WDCM 00012 / Crooks): accA (B1IQF6; by sequence model); accD (B1IXM6; by sequence model)
- Escherichia coli (strain K12 / DH10B): accD (B1X927; by sequence model); accA (B1XD54; by sequence model)
- Escherichia coli (strain K12 / MC4100 / BW2952): accA (C4ZRS7; by sequence model)
- Escherichia coli (strain SE11): accA (B6HZF9; by sequence model)
- Escherichia coli (strain SMS-3-5 / SECEC): accA (B1LGY7; by sequence model); accD (B1LLS1; by sequence model)
- Escherichia coli (strain UTI89 / UPEC): accD (Q1R996; by sequence model); accA (Q1RG04; by sequence model)
- Escherichia coli O127:H6 (strain E2348/69 / EPEC): accA (B7UJ86; by sequence model)
- Escherichia coli O139:H28 (strain E24377A / ETEC): accA (A7ZHS5; by sequence model); accD (A7ZPD1; by sequence model)
- Escherichia coli O157:H7: accD (P0A9Q6; by sequence model); accA (P0ABD6; by sequence model)
- Escherichia coli O157:H7 (strain EC4115 / EHEC): accA (B5Z0G4; by sequence model)
- Escherichia coli O17:K52:H18 (strain UMN026 / ExPEC): accA (B7N852; by sequence model)
- Escherichia coli O1:K1 / APEC: accA (A1A7M9; by sequence model); accD (A1ADG5; by sequence model)
- Escherichia coli O45:K1 (strain S88 / ExPEC): accA (B7MBG6; by sequence model)
- Escherichia coli O6:H1 (strain CFT073 / ATCC 700928 / UPEC): accD (Q8FFH5; by sequence model); accA (Q8FL03; by sequence model)
- Escherichia coli O6:K15:H31 (strain 536 / UPEC): accD (Q0TFD0; by sequence model); accA (Q0TLE8; by sequence model)
- Escherichia coli O7:K1 (strain IAI39 / ExPEC): accA (B7NIE7; by sequence model)
- Escherichia coli O8 (strain IAI1): accA (B7M1Y8; by sequence model)
- Escherichia coli O81 (strain ED1a): accA (B7MP45; by sequence model)
- Escherichia coli O9:H4 (strain HS): accA (A7ZWD1; by sequence model); accD (A8A2I5; by sequence model)
- Escherichia fergusonii (strain ATCC 35469 / DSM 13698 / CCUG 18766 / IAM 14443 / JCM 21226 / LMG 7866 / NBRC 102419 / NCTC 12128 / CDC 0568-73): accA (B7LW64; by sequence model)
- Eucalyptus globulus subsp. globulus (Tasmanian blue gum): accD (Q49KY9; by sequence model)
- Exiguobacterium artemiae (strain DSM 17290 / CCUG 55495 / CIP 109462 / JCM 13490 / 255-15) (Exiguobacterium sibiricum): accA (B1YKB2; by sequence model); accD (B1YKB3; by sequence model)
- Exiguobacterium sp. (strain ATCC BAA-1283 / AT1b): accD (C4L481; by sequence model)
- Fagopyrum esculentum subsp. ancestrale (Wild buckwheat): accD (B2XWL4; by sequence model)
- Flavobacteriaceae bacterium (strain 3519-10): accD (C6X3B5; by sequence model)
- Flavobacterium johnsoniae (strain ATCC 17061 / DSM 2064 / JCM 8514 / BCRC 14874 / CCUG 350202 / NBRC 14942 / NCIMB 11054 / UW101) (Cytophaga johnsonae): accD (A5FJY2; by sequence model); accA (A5FNY7; by sequence model)
- Flavobacterium psychrophilum (strain ATCC 49511 / DSM 21280 / CIP 103535 / JIP02/86): accD (A6GWG2; by sequence model); accA (A6GX95; by sequence model)
- Francisella philomiragia subsp. philomiragia (strain ATCC 25017 / CCUG 19701 / FSC 153 / O#319-036): accA (B0TXA0; by sequence model)
- Francisella tularensis subsp. holarctica (strain FTNF002-00 / FTA): accA (A7N9Y7; by sequence model)
- Francisella tularensis subsp. holarctica (strain LVS): accA (Q2A5B4; by sequence model)
- Francisella tularensis subsp. holarctica (strain OSU18): accA (Q0BNM6; by sequence model)
- Francisella tularensis subsp. mediasiatica (strain FSC147): accA (B2SEQ7; by sequence model)
- Francisella tularensis subsp. novicida (strain ATCC 15482 / CCUG 33449 / U112): accA (A0Q808; by sequence model)
- Francisella tularensis subsp. tularensis (strain FSC 198): accA (Q14GB2; by sequence model)
- Francisella tularensis subsp. tularensis (strain SCHU S4 / Schu 4): accA (Q5NEV9; by sequence model)
- Francisella tularensis subsp. tularensis (strain WY96-3418): accA (A4IXL3; by sequence model)
- Frankia alni (strain DSM 45986 / CECT 9034 / ACN14a): accD (Q0RKW5)
- Frankia casuarinae (strain DSM 45818 / CECT 9043 / HFP020203 / CcI3): accD (Q2J8V6)
- Fusobacterium nucleatum subsp. nucleatum (strain ATCC 25586 / DSM 15643 / BCRC 10681 / CIP 101130 / JCM 8532 / KCTC 2640 / LMG 13131 / VPI 4355): accA (Q8RG99; by sequence model); accD (Q8RGA0; by sequence model)
- Gemmatimonas aurantiaca (strain DSM 14586 / JCM 11422 / NBRC 100505 / T-27): accA (C1A6B8; by sequence model)
- Geobacillus kaustophilus (strain HTA426): accD (Q5KWA9; by sequence model); accA (Q5KWB0; by sequence model)
- Geobacillus sp. (strain WCH70): accA (C5D664; by sequence model); accD (C5D665; by sequence model)
- Geobacillus thermodenitrificans (strain NG80-2): accA (A4IRQ6; by sequence model); accD (A4IRQ7; by sequence model)
- Geobacter metallireducens (strain ATCC 53774 / DSM 7210 / GS-15): accA (Q39WC1; by sequence model)
- Geobacter sulfurreducens (strain ATCC 51573 / DSM 12127 / PCA): accA (Q74DB5; by sequence model)
- Gillisella ampelina (strain ATCC BAA-846 / DSM 112012 / S4) (Agrobacterium vitis): accD (B9JXV8; by sequence model)
- Glaesserella parasuis serovar 5 (strain SH0165) (Haemophilus parasuis): accA (B8F892; by sequence model)
- Gloeobacter violaceus (strain ATCC 29082 / PCC 7421): accA (Q7NCW2; by sequence model); accD (Q7NK73; by sequence model)
- Gluconacetobacter diazotrophicus (strain ATCC 49037 / DSM 5601 / CCUG 37298 / CIP 103539 / LMG 7603 / PAl5): accD (A9HE81; by sequence model); accA (A9HL57; by sequence model)
- Gluconobacter oxydans (strain 621H) (Gluconobacter suboxydans): accD (Q5FRN1; by sequence model)
- Glycine max (Soybean) (Glycine hispida): accD (P49158; by sequence model)
- Gossypium barbadense (Sea Island cotton) (Hibiscus barbadensis): accD (A0ZZ44; by sequence model)
- Gossypium hirsutum (Upland cotton) (Gossypium mexicanum): accD (Q2L915; by sequence model)
- Gracilaria tenuistipitata var. liui (Red alga): accA (Q6B8M3; by sequence model)
- Granulibacter bethesdensis (strain ATCC BAA-1260 / CGDNIH1): accD (Q0BQJ1; by sequence model)
- Guizotia abyssinica (Niger) (Ramtilla): accD (B2LMK2; by sequence model)
- Haemophilus ducreyi (strain 35000HP / ATCC 700724): accD (Q7VLH8; by sequence model); accA (Q7VPL3; by sequence model)
- Haemophilus influenzae (strain 86-028NP): accD (Q4QJY5; by sequence model); accA (Q4QND7; by sequence model)
- Haemophilus influenzae (strain ATCC 51907 / DSM 11121 / KW20 / Rd): accD (P43778; by sequence model); accA (P43872; by sequence model)
- Haemophilus influenzae (strain PittEE): accA (A5UA82; by sequence model); accD (A5UBS0; by sequence model)
- Haemophilus influenzae (strain PittGG): accD (A5UF50; by sequence model)
- Hahella chejuensis (strain KCTC 2396): accD (Q2SJC9; by sequence model)
- Halalkalibacterium halodurans (strain ATCC BAA-125 / DSM 18197 / FERM 7344 / JCM 9153 / C-125) (Bacillus halodurans): accD (Q9K841; by sequence model); accA (Q9K842; by sequence model)
- Halorhodospira halophila (strain DSM 244 / SL1) (Ectothiorhodospira halophila (strain DSM 244 / SL1)): accA (A1WWZ8; by sequence model); accD (A1WY04; by sequence model)
- Halothermothrix orenii (strain H 168 / OCM 544 / DSM 9562): accD (B8D1K3; by sequence model)
- Helianthus annuus (Common sunflower): accD (Q1KXV0; by sequence model)
- Helicobacter acinonychis (strain Sheeba): accA (Q17XQ8; by sequence model)
- Helicobacter hepaticus (strain ATCC 51449 / 3B1): accA (Q7VI82; by sequence model)
- Helicobacter pylori (strain ATCC 700392 / 26695) (Campylobacter pylori): accA (O25283; by sequence model)
- Helicobacter pylori (strain DSM 105292 / G27): accA (B5Z6S9; by sequence model)
- Helicobacter pylori (strain HPAG1): accA (Q1CTX0; by sequence model)
- Helicobacter pylori (strain J99 / ATCC 700824) (Campylobacter pylori J99): accA (Q9ZLS3; by sequence model)
- Helicobacter pylori (strain P12): accA (B6JLE0; by sequence model)
- Helicobacter pylori (strain Shi470): accA (B2UTS1; by sequence model)
- Helicosporidium sp. subsp. Simulium jonesii (Green alga): accD (Q2EEX4; by sequence model)
- Heliobacterium modesticaldum (strain ATCC 51547 / Ice1): accA (B0TI32; by sequence model); accD (B0TI33; by sequence model)
- Herpetosiphon aurantiacus (strain ATCC 23779 / DSM 785 / 114-95): accD (A9B536; by sequence model)
- Hirschia baltica (strain ATCC 49814 / DSM 5838 / IFAM 1418): accD (C6XMV9; by sequence model)
- Histophilus somni (strain 129Pt) (Haemophilus somnus): accA (Q0I3D3; by sequence model); accD (Q0I3I5; by sequence model)
- Histophilus somni (strain 2336) (Haemophilus somnus): accD (B0UU81; by sequence model); accA (B0UUD1; by sequence model)
- Hydrogenobaculum sp. (strain Y04AAS1): accD (B4U8Q5; by sequence model)
- Hydrogenovibrio crunogenus (strain DSM 25203 / XCL-2) (Thiomicrospira crunogena): accA (Q31G64; by sequence model); accD (Q31HH2; by sequence model)
- Hyphomonas neptunium (strain ATCC 15444): accD (Q0BWJ8; by sequence model)
- Idiomarina loihiensis (strain ATCC BAA-735 / DSM 15497 / L2-TR): accD (Q5QUD9; by sequence model); accA (Q5QZP1; by sequence model)
- Illicium oligandrum (Star anise): accD (A6MMV3; by sequence model)
- Ipomoea purpurea (Common morning glory) (Pharbitis purpurea): accD (A7Y3E9; by sequence model)
- Jannaschia sp. (strain CCS1): accA (Q28V72; by sequence model); accD (Q28WD5; by sequence model)
- Klebsiella pneumoniae subsp. pneumoniae (strain ATCC 700721 / MGH 78578): accA (A6T4Y7; by sequence model); accD (A6TC02; by sequence model)
- Klebsiella variicola (strain 342) (Klebsiella pneumoniae): accA (B5Y1I6; by sequence model)
- Lachnospira eligens (strain ATCC 27750 / DSM 3376 / VPI C15-48 / C15-B4) (Eubacterium eligens): accD1 (C4Z3C6; by sequence model); accD2 (C4Z630; by sequence model)
- Lacticaseibacillus casei (strain BL23) (Lactobacillus casei): accD (B3W9I9; by sequence model)
- Lacticaseibacillus paracasei (strain ATCC 334 / BCRC 17002 / CCUG 31169 / CIP 107868 / KCTC 3260 / NRRL B-441) (Lactobacillus paracasei): accD (Q036L2; by sequence model)
- Lactiplantibacillus plantarum (strain ATCC BAA-793 / NCIMB 8826 / WCFS1) (Lactobacillus plantarum): accD2 (Q88WG0; by sequence model); accD1 (Q88YZ2; by sequence model)
- Lactiplantibacillus plantarum (strain JDM1) (Lactobacillus plantarum): accD1 (C6VLJ0; by sequence model); accD2 (C6VQ34; by sequence model)
- Lactobacillus delbrueckii subsp. bulgaricus (strain ATCC 11842 / DSM 20081 / BCRC 10696 / JCM 1002 / NBRC 13953 / NCIMB 11778 / NCTC 12712 / WDCM 00102 / Lb 14): accD (Q1GAF3; by sequence model)
- Lactobacillus delbrueckii subsp. bulgaricus (strain ATCC BAA-365 / Lb-18): accD (Q04AU0; by sequence model)
- Lactobacillus helveticus (strain DPC 4571): accD (A8YXR2; by sequence model)
- Lactococcus lactis subsp. cremoris (strain MG1363): accD (A2RM23; by sequence model)
- Lactococcus lactis subsp. cremoris (strain SK11): accD (Q030J0; by sequence model)
- Lactococcus lactis subsp. lactis (strain IL1403) (Streptococcus lactis): accD (Q9CHF2; by sequence model)
- Lactuca sativa (Garden lettuce): accD (Q332W9; by sequence model)
- Laribacter hongkongensis (strain HLHK9): accA (C1D531; by sequence model)
- Latilactobacillus sakei subsp. sakei (strain 23K) (Lactobacillus sakei subsp. sakei): accD (Q38XF6; by sequence model)
- Legionella pneumophila (strain Corby): accA (A5IGC4; by sequence model)
- Legionella pneumophila (strain Lens): accA (Q5WYB5; by sequence model)
- Legionella pneumophila (strain Paris): accA (Q5X6W5; by sequence model)
- Legionella pneumophila subsp. pneumophila (strain Philadelphia 1 / ATCC 33152 / DSM 7513): accA (Q5ZXE6; by sequence model)

Enzyme classification: EC 2.1.3.15, acetyl-CoA carboxytransferase
Cross-references: EcoCyc RXN0-5055; MetaCyc RXN0-5055; KEGG R04386
Rhea entry RHEA:54728. (part 1 of 2)
